MNXR171514: reaction in the MetaNetX namespace

Reaction: UTP + CTP = 2 diphosphate + cyclic CMP-UMP
Mass and charge balanced.
Compounds:
- UTP (MNXM1101474; chebi:46398), C9H11N2O15P3, charge -4, SMILES O=C1C=CN([C@@H]2O[C@H](COP(=O)([O-])OP(=O)([O-])OP(=O)([O-])[O-])[C@@H](O)[C@H]2O)C(=O)N1
- CTP (MNXM1103718; chebi:37563), C9H12N3O14P3, charge -4, SMILES NC1=NC(=O)N([C@@H]2O[C@H](COP(=O)([O-])OP(=O)([O-])OP(=O)([O-])[O-])[C@@H](O)[C@H]2O)C=C1
- diphosphate (MNXM11; chebi:33019), HO7P2, charge -3, SMILES [H]OP(=O)([O-])OP(=O)([O-])[O-]
- cyclic CMP-UMP (MNXM747363; chebi:143811), C18H21N5O15P2, charge -2, SMILES NC1=NC(=O)N([C@@H]2O[C@@H]3COP(=O)([O-])O[C@H]4[C@@H](O)[C@H](N5C=CC(=O)NC5=O)O[C@@H]4COP(=O)([O-])O[C@H]3[C@H]2O)C=C1

The same reaction in each source database:
- Rhea 60484: UTP + CTP = cyclic CMP-UMP + 2 diphosphate
